Automatic matches of the figure's words to Homo sapiens gene names (unchecked): ERBB2, FRS2, ADGRG6, HRAS, KRAS, MTOR, STAT3, HIF1A, FGF2, FGFR1, FGFR3, SRC, PLCG1, PLCG2, PXN, SOS1, SOS2, APP

Caption: Frequent genetic alterations in genes from angiogenesis pathway in UBC. Alterations are defined as SNVs/indels and SVs (leading to the target gene amplification or deletion). Alteration frequencies are expressed as a percentage of analyzed cases (65 cases for SV; 164 cases for SNV/indel). SNV/indel is indicated in brown font, amplification in magenta font, and deletion in blue font. The middle insets show the high level of microvessel density within UBC tumors
Paper: Whole-genome sequencing identifies ADGRG6 enhancer mutations and FRS2 duplications as angiogenesis-related drivers in bladder cancer. Song Wu, et al. Nat Commun. 2019;10:720. PMC6372626, F6
Pathway figure: Frequent genetic alterations in genes from angiogenesis pathway in UBC
